Pathway figure: Nitrosothiol signaling and protein nitrosation in cell death.
Paper: Nitrosothiol signaling and protein nitrosation in cell death. Anand Krishnan V. Iyer, et al. Nitric Oxide. ;0:9-18. PMC4258442, F3
Text mining of the figure suggests these Homo sapiens genes: BAX, FADD, FAS, BID, XIAP, UNK
Text mining of the figure suggests these Mus musculus genes: Fasl, Bax, Fadd, Fas, Bid, Xiap, Unk, ras

Caption: Pathways of apoptosis: In response to nitrosative stress either by activation of death receptors (extrinsic) or through the initiation of genotoxic insults that increase pro-apoptotic molecules such as p53 and Bax, the mitochondrial membrane becomes permeable, releasing cytochrome c. Proteins such as Apaf1 and caspase-9 are activated, resulting in the formation of a death complex or apoptosome. Formation of the apoptosome stimulates the activation of effector caspases such as caspase-3, -6 and -7, leading to apoptotic cell death. This pathway may also be stimulated extrinsically through the formation of truncated Bid (tBid), which transduces these signals to cause increased permeabilization of the mitochondrion. On the other hand, in response to external nitrosative stressor stimulated through binding of death receptors such as Fas/DR4/TNFR to their respective ligands, proteins such as TRAF and FADD/TRADD are recruited to the receptor to form a death-inducing signaling complex. Caspase-8 is recruited to the DISC, leading to its processing and subsequent activation of effector caspases, leading to apoptosis. In addition, Bid is also activated, which transduces these death signals to the intrinsic pathway. Proteins that have a protective effect (pro-survival) upon S-nitrosation are highlighted in green, whereas those that have pro-apoptotic effects upon S-nitrosation are highlighted in red. Proteins that have been reported to have dual effects are indicated in orange.
